RHEA:34755: an N-acyl-1-beta-D-glucosyl-15-methylhexadecasphing-4-enine + H2O = an N-acyl-15-methylhexadecasphing-4-enine + D-glucose

Left side:
- an N-acyl-1-beta-D-glucosyl-15-methylhexadecasphing-4-enine [N-acyl-1-O-β-D-glucosyl-15-methylhexadecasphing-4-enine]: CHEBI:70815; formula C24H44NO8R, charge 0; SMILES *C(=O)N[C@@H](CO[C@@H]1O[C@H](CO)[C@@H](O)[C@H](O)[C@H]1O)[C@H](O)/C=C/CCCCCCCCCC(C)C
- H2O [water]: CHEBI:15377; formula H2O, charge 0; SMILES O
Right side:
- an N-acyl-15-methylhexadecasphing-4-enine [N-acyl-15-methylhexadecasphing-4-enine]: CHEBI:70846; formula C18H34NO3R, charge 0; SMILES *C(=O)N[C@@H](CO)[C@H](O)/C=C/CCCCCCCCCC(C)C
- D-glucose [D-glucopyranose]: CHEBI:4167; formula C6H12O6, charge 0; SMILES OC[C@H]1OC(O)[C@H](O)[C@@H](O)[C@@H]1O
Reaction SMILES (left to right): *C(=O)N[C@@H](CO[C@@H]1O[C@H](CO)[C@@H](O)[C@H](O)[C@H]1O)[C@H](O)/C=C/CCCCCCCCCC(C)C.[H]O[H]>>*C(=O)N[C@@H](CO)[C@H](O)/C=C/CCCCCCCCCC(C)C.OC[C@H]1OC(O)[C@H](O)[C@@H](O)[C@@H]1O
Status: approved, chemically balanced.
Specific form of: a beta-D-glucosylceramide + H2O = an N-acyl-sphingoid base + D-glucose (RHEA:81447)

Enzymes curated in Swiss-Prot (4 proteins, 1 organisms):
- Caenorhabditis elegans: gba-3, Putative glucosylceramidase 3 (G5ECR8; physiological direction left-to-right; curator inference); gba-1, Putative glucosylceramidase 1 (O16580; physiological direction left-to-right; curator inference); gba-2, Putative glucosylceramidase 2 (O16581; physiological direction left-to-right; curator inference); gba-4, Putative glucosylceramidase 4 (Q9UB00; physiological direction left-to-right; curator inference)
